Pathway figure: Summary of the role of the mammalian target of rapamycin (mTOR) signaling pathway in the development of tuberous sclerosis complex (TSC) and inhibition by mTOR inhibitors
Paper: mTOR Inhibitors in Tuberous Sclerosis Complex. Paolo Curatolo, et al. Curr Neuropharmacol. 2012 Dec;10(4):404-415. PMC3520048, Fig. (2)
Automatic matches of the figure's words to Homo sapiens gene names (unchecked): PDK1, RICTOR, IRS1, TSC1, TSC2, RHEB, EEF2K, EIF4B, EIF4E

Caption: Summary of the role of the mammalian target of rapamycin (mTOR) signaling pathway in the development of tuberous sclerosis complex (TSC) and inhibition by mTOR inhibitors. Reproduced from Expert Review of Anticancer Therapy, August 2011, Vol. 11, No. 8, Pages 1181-1192 with permission of Expert Reviews Ltd [].
